Caption: Simplified overview of the compartments, the main pathways and the metabolites in most Chromista; calvin cycle, fatty acid synthesis, tricarboxylic acid cycle, polyunsaturated FA pathway, β-oxidation and lipid synthesis shown in black arrows. Involved enzymes are shown in red: ACCase, acetyl-CoA carboxylase; ACS, Acyl-CoA synthetase, ACP, acyl carrier protein; CoA, coenzyme A; ATP:CL, ATP-citrat lyase; ENR, enoyl-ACP reductase; FAT, fatty acyl-ACP thioesterase; HD, 3-hydroxyacyl-ACP dehydratase; KAR, 3-ketoacyl-ACP reductase; KAS, 3-ketoacyl-ACP synthase; LACS, long chain acyl CoA synthetase; MAT, malonyl-CoA:ACP transacylase; ME, malic enzyme; PDC, pyruvate dehydrogenase complex; PUFA, polyunsaturated fatty acid; TAG, triacylglyceride; TCA, tricarboxylic acid. Different MEs possess different localizations (plastidial, mitochondrial). For simplicity, ME is placed in the cytosol. Modified after [,,].
Paper: Pathways of Lipid Metabolism in Marine Algae, Co-Expression Network, Bottlenecks and Candidate Genes for Enhanced Production of EPA and DHA in Species of Chromista. Alice Mühlroth, et al. Mar Drugs. 2013 Nov;11(11):4662-4697. PMC3853752, F4
Pathway figure: Simplified overview of the compartments, the main pathways and the metabolites in most Chromista; calvin cycle, fatty acid synthesis, tricarboxylic acid cycle, polyunsaturated FA pathway, Beta-oxidation and lipid synthesis shown in black arrows
